octanal + NADP(+) + H2O = octanoate + NADPH + 2 H(+)
Rhea reaction RHEA:59904

Participants:
- octanal: CHEBI:17935; formula C8H16O, charge 0; SMILES CCCCCCCC=O
- NADP(+) [NADP(3−)]: CHEBI:58349; formula C21H25N7O17P3, charge -3; SMILES NC(=O)c1ccc[n+]([C@@H]2O[C@H](COP(=O)([O-])OP(=O)([O-])OC[C@H]3O[C@@H](n4cnc5c(N)ncnc54)[C@H](OP(=O)([O-])[O-])[C@@H]3O)[C@@H](O)[C@H]2O)c1
- H2O [water]: CHEBI:15377; formula H2O, charge 0; SMILES O
- octanoate: CHEBI:25646; formula C8H15O2, charge -1; SMILES CCCCCCCC(=O)[O-]
- NADPH [NADPH(4−)]: CHEBI:57783; formula C21H26N7O17P3, charge -4; SMILES NC(=O)C1=CN([C@@H]2O[C@H](COP(=O)([O-])OP(=O)([O-])OC[C@H]3O[C@@H](n4cnc5c(N)ncnc54)[C@H](OP(=O)([O-])[O-])[C@@H]3O)[C@@H](O)[C@H]2O)C=CC1
- 2 x H(+) [hydron]: CHEBI:15378; formula H, charge 1; SMILES [H+]
Reaction SMILES (left to right): [H]C(=O)CCCCCCC.NC(=O)C1=CC=C[N+]([C@@H]2O[C@H](COP(=O)([O-])OP(=O)([O-])OC[C@H]3O[C@@H](N4C=NC5=C4N=CN=C5N)[C@H](OP(=O)([O-])[O-])[C@@H]3O)[C@@H](O)[C@H]2O)=C1.[H]O[H]>>CCCCCCCC(=O)[O-].NC(=O)C1=CN([C@@H]2O[C@H](COP(=O)([O-])OP(=O)([O-])OC[C@H]3O[C@@H](N4C=NC5=C4N=CN=C5N)[C@H](OP(=O)([O-])[O-])[C@@H]3O)[C@@H](O)[C@H]2O)C=CC1.[H+].[H+]
Status: approved, chemically balanced.
Gene Ontology function: GO:0033721 aldehyde dehydrogenase (NADP+) activity
Specific form of: a medium-chain fatty aldehyde + NADP(+) + H2O = a medium-chain fatty acid + NADPH + 2 H(+) (RHEA:80815)

Enzymes curated in Swiss-Prot (11 proteins, 7 organisms):
- Artemisia annua (Sweet wormwood): ALDH1, Aldehyde dehydrogenase 1 (C5I9X1; physiological direction left-to-right; experimental)
- Homo sapiens (Human): ALDH3A1, Aldehyde dehydrogenase 3A1 (P30838; physiological direction left-to-right; experimental; PMID:12943535); ALDH3B1, Aldehyde dehydrogenase family 3 member B1 (P43353; physiological direction left-to-right; experimental; PMID:17382292)
- Tanacetum cinerariifolium (Dalmatian daisy) (Chrysanthemum cinerariifolium): ALDH1, Aldehyde dehydrogenase 1 (A0A2I7G3B0; physiological direction left-to-right; experimental; PMID:29122986)
- Bos taurus (Bovine): ALDH3A1, Aldehyde dehydrogenase 3A1 (P30907; physiological direction left-to-right; by similarity); ALDH3B1, Aldehyde dehydrogenase family 3 member B1 (Q1JPA0; physiological direction left-to-right; by similarity)
- Canis lupus familiaris (Dog) (Canis familiaris): ALDH3A1, Aldehyde dehydrogenase 3A1 (A3RF36; physiological direction left-to-right; by similarity)
- Mus musculus (Mouse): Aldh3a1, Aldehyde dehydrogenase 3A1 (P47739; physiological direction left-to-right; by similarity); Aldh3b1, Aldehyde dehydrogenase family 3 member B1 (Q80VQ0; physiological direction left-to-right; by similarity)
- Rattus norvegicus (Rat): Aldh3a1, Aldehyde dehydrogenase 3A1 (P11883; physiological direction left-to-right; by similarity); Aldh3b1, Aldehyde dehydrogenase family 3 member B1 (Q5XI42; physiological direction left-to-right; by similarity)

Literature: PMID:17382292, PMID:29122986
